# KSHV vFLIP to crosstalk between extrinsic and intrinsic apoptotic pathways
KEGG network element N00166, Homo sapiens
Type: Pathogen

## Definition
vFLIP -| CASP8P3

## Steps
Step 1: vFLIP inhibits CASP8P3 (CASP8).

## Perturbants
  K21662 (vFLIP)  vFLIP; KSHV FLICE inhibitory protein

## Genes
  CASP8; caspase 8 (GeneID 841)

## Network maps
  Apoptosis (nt06524)
  Apoptosis (cancer) (nt06231)
  Kaposi sarcoma-associated herpesvirus (KSHV) (nt06164)

## Pathways
  Kaposi sarcoma-associated herpesvirus infection (hsa05167)

## Diseases
  Kaposi sarcoma (H00041)

## References
  Lee HR et al. Modulation of Immune System by Kaposi's Sarcoma-Associated Herpesvirus: Lessons from Viral Evasion Strategies. Front Microbiol 3:44 (2012) doi:10.3389/fmicb.2012.00044
  Djerbi M et al. The inhibitor of death receptor signaling, FLICE-inhibitory protein defines a new class of tumor progression factors. J Exp Med 190:1025-32 (1999) doi:10.1084/jem.190.7.1025
